Text mining of the figure suggests these Homo sapiens genes: CTNNB1, GSK3B, MITF, DCT

Caption: The molecular association of Wnt, MITF, TYR, and DCT. Wnt/β-catenin signaling activates MITF and TYR gene expression. Depending on the protein levels of MITF, MITF can alone activate TYR or interact with LEF-1 or β-catenin alone or in a complex to activate downstream target gene such as DCT and TYR
Paper: Wnt signaling pathway involvement in genotypic and phenotypic variations in Waardenburg syndrome type 2 with MITF mutations. Xue-Ping Wang, et al. J Hum Genet. 2018;63(5):639-646. PMC5915419, F1
Pathway figure: Molecular association of Wnt, MITF, TYR, and DCT
